A KEGG ortholog group

## Reactions catalysed
- Taurine + H2O + 2 Ferricytochrome c <=> Sulfoacetaldehyde + Ammonia + 2 Ferrocytochrome c + 2 H+ (R01685)

## Pathways
- Taurine and hypotaurine metabolism (map00430)
- Metabolic pathways (map01100)

The ortholog described above: taurine dehydrogenase large subunit
KEGG ortholog K07256
Symbol: tauY
EC: 1.4.2.-

## References
- Felux AK et al. Paracoccus denitrificans PD1222 utilizes hypotaurine via transamination followed  by spontaneous desulfination to yield acetaldehyde and, finally, acetate for growth. J Bacteriol 195:2921-30 (2013) doi:10.1128/JB.00307-13
